Relations of Homo sapiens GNG12 in Comparative Toxicogenomics Database, through Pathway Commons
Pathway Commons computed the links between genes from records about chemicals. Many just mean that two genes share a chemical or a treatment in the cited papers.

GNG12 has its expression controlled by NOG [PMID 27188386]; PPARA [PMID 16197558].
GNG12 is affected by Clofop [PMID 16197558]; Copper [PMID 30911355]; FR900359 [PMID 37730182]; GW 7647 [PMID 31628012]; aflatoxin B1 [PMID 20106945, 30157460]; all-trans-retinoic acid [PMID 33167477]; aristolochic acid A [PMID 33212167]; benzo[a]pyrene [PMID 27901495]; benzo[e]pyrene [PMID 30157460]; butyric acid [PMID 34581912]; carbamazepine [PMID 25979313]; chelator [PMID 30911355]; cisplatin [PMID 27392435]; cobalt dichloride [PMID 19320972]; cyclophosphamide [PMID 17403535]; dorsomorphin [PMID 27188386]; geldanamycin [PMID 26705709]; ivermectin [PMID 32959892]; lead(0) [PMID 28903495]; methapyrilene [PMID 30157460]; paracetamol [PMID 21420995, 26690555]; pentane [PMID 33064461]; sunitinib [PMID 31533062]; thapsigargin [PMID 29453283]; torcetrapib [PMID 23228038].
GNG12 is affected by trichostatin A [PMID 24935251, 26272509, 27188386]; tunicamycin [PMID 29453283]; valproic acid [PMID 19101580, 27188386, 29154799].